Effect of Fluoride on Cytotoxicity Involved in Mitochondrial Dysfunction: A Review of Mechanism
Effect of Fluoride on Cytotoxicity Involved in Mitochondrial Dysfunction: A Review of Mechanism. Mingbang Wei, et al. Front Vet Sci. 2022;9:850771. PMC9062983, F1

Fluoride cause energy metabolism, mitochondrial respiratory chain damage, ER- mitochondrial-calcium-apoptotic pathway, resulting in apoptosis, resulting in dementia, skeletal fluorosis, hepatomegaly toxicity and other symptoms. (1) F− entered the mitochondria by free diffusion, the activities of key enzymes of respiratory chain complexes COX I, COX II, Cox III and ATP decreased, protein expression levels of NDUFV2 and SDHA decreased, and ROS increased. At the same time, the decrease of ATP synthesis and the decrease of mitochondrial membrane potential caused the release of Cytc, which further triggered the caspase cascade reaction, which gave rise to cell apoptosis. (2) F− enters the mitochondria by free diffusion, and a small amount of electrons escape from the respiratory chain to form peroxides (H2O2), which act on COX I, produce extra ROS, activate NLRP3, ASC and Caspase 1, and cause apoptosis. (3) A large amount of ROS can destroy the single strand / double strand of DNA and is expected to result in apoptosis. (4) F-activates Ca2+ dependent enzyme captain and apoptosis factor Bcl-2 through ER stress, which further triggers caspase cascade reaction, releases CAD and RARP, DNA single strand / double strand destruction, and further causes cell apoptosis. It eventually causes symptoms such as dementia, skeletal fluorosis, hepatomegaly toxicity.

Text mining of the figure suggests these Homo sapiens genes: SDHA, NLRP3, BCL2, BAX, CAD
